Glycogen biosynthesis in Shewanella oneidensis (strain ATCC 700550 / JCM 31522 / CIP 106686 / LMG 19005 / NCIMB 14063 / MR-1)

Class: Glycan biosynthesis

Member: 1,4-alpha-glucan branching enzyme GlgB, gene glgB (SO_1494), UniProt Q8EGU7, EC 2.4.1.18
  Transfers a segment of a (1->4)-alpha-D-glucan chain to a primary hydroxy group in a similar glucan chain.
  Evidence for the pathway: by sequence model
Member: Glucose-1-phosphate adenylyltransferase, gene glgC (SO_1498), UniProt Q8EGU3, EC 2.7.7.27
  alpha-D-glucose 1-phosphate + ATP + H(+) = ADP-alpha-D-glucose + diphosphate [RHEA:12120]
  Function: Involved in the biosynthesis of ADP-glucose, a building block required for the elongation reactions to produce glycogen. Catalyzes the reaction between ATP and alpha-D-glucose 1-phosphate (G1P) to produce pyrophosphate and ADP-Glc.
  Evidence for the pathway: by sequence model
